Reaction catalysed:
- 8-O-methylsterigmatocystin + 2 reduced [NADPH--hemoprotein reductase] + 2 O2 = aflatoxin B1 + methanol + 2 oxidized [NADPH--hemoprotein reductase] + CO2 + H2O + 2 H(+)
- 8-O-methyldihydrosterigmatocystin + 2 reduced [NADPH--hemoprotein reductase] + 2 O2 = aflatoxin B2 + methanol + 2 oxidized [NADPH--hemoprotein reductase] + CO2 + H2O + 2 H(+)
Rhea reactions: 8-O-methylsterigmatocystin + 2 reduced [NADPH--hemoprotein reductase] + 2 O2 = aflatoxin B1 + methanol + 2 oxidized [NADPH--hemoprotein reductase] + CO2 + H2O + 2 H(+) (RHEA:35759); 8-O-methyldihydrosterigmatocystin + 2 reduced [NADPH--hemoprotein reductase] + 2 O2 = aflatoxin B2 + methanol + 2 oxidized [NADPH--hemoprotein reductase] + CO2 + H2O + 2 H(+) (RHEA:35763)
Cofactors recorded on its proteins: heme (4)
Pathways recorded on its proteins:
- Mycotoxin biosynthesis; aflatoxin biosynthesis (4)

Swiss-Prot proteins (4 in 4 organisms):
- Aspergillus flavus: ordA (P0CT93)
- Aspergillus flavus (strain ATCC 200026 / FGSC A1120 / IAM 13836 / NRRL 3357 / JCM 12722 / SRRC 167): ordA (B8NHY4)
- Aspergillus flavus (strain ATCC MYA-384 / AF70): ordA (A0A0D9MRV9)
- Aspergillus parasiticus (strain ATCC 56775 / NRRL 5862 / SRRC 143 / SU-1): aflQ (O13345)

This is EC 1.14.14.117, aflatoxin B synthase.
Class: Oxidoreductases (EC 1.-.-.-) > Acting on paired donors, with incorporation or reduction of molecular oxygen. The oxygen incorporated need not be derived from O2 (EC 1.14.-.-) > With reduced flavin or flavoprotein as one donor, and incorporation of one atom of oxygen (EC 1.14.14.-)
Comments:
- A cytochrome P450 (heme-thiolate) protein isolated from the mold Aspergillus parasiticus.
- Formerly EC 1.14.13.175.
